# Dentate gyrus
Organism: Homo sapiens
Source: UniProt tissue, tissue

Members (3):
- PTPRZ1, Q8IZM0, SYP